MNXR181702: aldehyde dehydrogenase [NAD(P)+]

Reaction: NADH + (5Z,8Z,11Z,14Z)-eicosatetraenoate = Palustradienal + NAD(+) + H2O
Not balanced or not checked.
Compounds:
- NADH (MNXM10; chebi:57945), C21H27N7O14P2, charge -2, SMILES NC(=O)C1=CN([C@@H]2O[C@H](COP(=O)([O-])OP(=O)([O-])OC[C@H]3O[C@@H](N4C=NC5=C4N=CN=C5N)[C@H](O)[C@@H]3O)[C@@H](O)[C@H]2O)C=CC1
- (5Z,8Z,11Z,14Z)-eicosatetraenoate (MNXM1107770; chebi:32395), C20H31O2, charge -1, SMILES CCCCC/C=C\C/C=C\C/C=C\C/C=C\CCCC(=O)[O-]
- Palustradienal (MNXM7620; chebi:81595), C20H30O, charge 0, SMILES CC(C)C1=CC2=C(CC1)[C@@]1(C)CCC[C@@](C)(C=O)[C@@H]1CC2
- NAD(+) (MNXM8; chebi:57540), C21H26N7O14P2, charge -1, SMILES NC(=O)C1=CC=C[N+]([C@@H]2O[C@H](COP(=O)([O-])OP(=O)([O-])OC[C@H]3O[C@@H](N4C=NC5=C4N=CN=C5N)[C@H](O)[C@@H]3O)[C@@H](O)[C@H]2O)=C1
- H2O (WATER; mnx:WATER), H2O, charge 0, SMILES [H]O[H]
EC numbers: 1.2.1.5 (aldehyde dehydrogenase [NAD(P)(+)])

The same reaction in each source database:
- ModelSEED rxn36384 (aldehyde dehydrogenase [NAD(P)+]; ALDEHYDE-DEHYDROGENASE-NADORNOP+-RXN.c.metaexp.ARACHIDONIC_ACID_CPD-8716_NAD_NADH; ALDH; aldehyde:NAD(P)+ oxidoreductase): H2O + NAD + Palustradienal = NADH + Arachidonate
